Pathway: isopentenyl diphosphate biosynthesis via DXP pathway
Organism: Corynebacterium efficiens (strain DSM 44549 / YS-314 / AJ 12310 / JCM 11189 / NBRC 100395)

Class: Isoprenoid biosynthesis

Sub-pathway: isopentenyl diphosphate from 1-deoxy-D-xylulose 5-phosphate
Step 1 of 6: 1-deoxy-D-xylulose 5-phosphate reductoisomerase, gene dxr (CE1905), UniProt Q8FP80, EC 1.1.1.267
  1-deoxy-D-xylulose 5-phosphate + NADPH + H(+) => 2-C-methyl-D-erythritol 4-phosphate + NADP(+) [RHEA:13717]
  Cofactors: Mg(2+), Mn(2+)
  Evidence for the pathway: by sequence model
Step 2 of 6: 2-C-methyl-D-erythritol 4-phosphate cytidylyltransferase, gene ispD (CE2521), UniProt Q8FMI3, EC 2.7.7.60
  2-C-methyl-D-erythritol 4-phosphate + CTP + H(+) = 4-CDP-2-C-methyl-D-erythritol + diphosphate [RHEA:13429]
  Function: Catalyzes the formation of 4-diphosphocytidyl-2-C-methyl-D-erythritol from CTP and 2-C-methyl-D-erythritol 4-phosphate (MEP).
  Evidence for the pathway: by sequence model
Step 3 of 6: 4-diphosphocytidyl-2-C-methyl-D-erythritol kinase, gene ispE (CE0973), UniProt Q8FQZ4, EC 2.7.1.148
  4-CDP-2-C-methyl-D-erythritol + ATP = 4-CDP-2-C-methyl-D-erythritol 2-phosphate + ADP + H(+) [RHEA:18437]
  Evidence for the pathway: by sequence model
Step 4 of 6: 2-C-methyl-D-erythritol 2,4-cyclodiphosphate synthase, gene ispF (CE2520), UniProt Q8FMI4, EC 4.6.1.12
  4-CDP-2-C-methyl-D-erythritol 2-phosphate = 2-C-methyl-D-erythritol 2,4-cyclic diphosphate + CMP [RHEA:23864]
  Cofactors: a divalent metal cation
  Function: Involved in the biosynthesis of isopentenyl diphosphate (IPP) and dimethylallyl diphosphate (DMAPP), two major building blocks of isoprenoid compounds. Catalyzes the conversion of 4-diphosphocytidyl-2-C-methyl-D-erythritol 2-phosphate (CDP-ME2P) to 2-C-methyl-D-erythritol 2,4-cyclodiphosphate (ME-CPP) with a corresponding release of cytidine 5-monophosphate (CMP).
  Evidence for the pathway: by sequence model
Step 5 of 6: 4-hydroxy-3-methylbut-2-en-1-yl diphosphate synthase (flavodoxin), gene ispG (CE1903), UniProt Q8FP82, EC 1.17.7.3
  (2E)-4-hydroxy-3-methylbut-2-enyl diphosphate + oxidized [flavodoxin] + H2O + 2 H(+) = 2-C-methyl-D-erythritol 2,4-cyclic diphosphate + reduced [flavodoxin] [RHEA:43604]
  Cofactors: [4Fe-4S] cluster
  Evidence for the pathway: by sequence model
Step 6 of 6: 4-hydroxy-3-methylbut-2-enyl diphosphate reductase, gene ispH (CE1079), UniProt Q8FQP0, EC 1.17.7.4
  isopentenyl diphosphate + 2 oxidized [2Fe-2S]-[ferredoxin] + H2O = (2E)-4-hydroxy-3-methylbut-2-enyl diphosphate + 2 reduced [2Fe-2S]-[ferredoxin] + 2 H(+) [RHEA:24488]
  dimethylallyl diphosphate + 2 oxidized [2Fe-2S]-[ferredoxin] + H2O = (2E)-4-hydroxy-3-methylbut-2-enyl diphosphate + 2 reduced [2Fe-2S]-[ferredoxin] + 2 H(+) [RHEA:24825]
  Cofactors: [4Fe-4S] cluster
  Evidence for the pathway: by sequence model
